Kallikrein-6 (gene KLK6, UniProt Q92876, HMDBP10708, locus 19q13.3); also called Neurosin, Protease M, SP59, Serine protease 18, Serine protease 9, Zyme

Organism: Homo sapiens
Type: enzyme
EC: 3.4.21.-
Location: Nucleus; Cytoplasm; Mitochondrion; nucleolus; Secreted; Microsome
General function: Involved in serine-type endopeptidase activity
Specific function: Serine protease which exhibits a preference for Arg over Lys in the substrate P1 position and for Ser or Pro in the P2 position. Shows activity against amyloid precursor protein, myelin basic protein, gelatin, casein and extracellular matrix proteins such as fibronectin, laminin, vitronectin and collagen. Degrades alpha-synuclein and prevents its polymerization, indicating that it may be involved in the pathogenesis of Parkinson disease and other synucleinopathies. May be involved in regulation of axon outgrowth following spinal cord injury. Tumor cells treated with a neutralizing KLK6 antibody migrate less than control cells, suggesting a role in invasion and metastasis
Domains: Trypsin (PF00089)

Associated metabolites
Dermatan sulfate

Gene Ontology
Function: peptidase activity; peptidase activity, acting on l-amino acid peptides; endopeptidase activity; serine-type endopeptidase activity; catalytic activity; hydrolase activity
Process: protein metabolic process; proteolysis; metabolic process; macromolecule metabolic process

References
PMID 14702039, PMID 15489334, PMID 15057824, PMID 11054574, PMID 8898378, PMID 9003450, PMID 9312124, PMID 10610719, PMID 15207701, PMID 16800739, PMID 11018688, PMID 10997858, PMID 11668196, PMID 12878203, PMID 12928483, PMID 15557757, PMID 16987227, PMID 16321973, PMID 17417874, PMID 12016211, PMID 11983703